Steroid biosynthesis (KEGG pathway; reactions matched in BKMS-react)

- Cycloeucalenol cycloisomerase (EC 5.5.1.9) [Arabidopsis thaliana CPI1]: Cycloeucalenol = obtusifoliol
   note: natural substrates
   ids: KEGG R03775; MetaCyc CYCLOEUCALENOL-CYCLOISOMERASE-RXN; BRENDA BR267
- DELTA14-sterol reductase (EC 1.3.1.70) [Homo sapiens TM7SF2, LBR; Mus musculus Tm7sf2, Lbr; Saccharomyces cerevisiae S288C ERG24; Arabidopsis thaliana FK]: 4,4-dimethyl-5alpha-cholesta-8,24-dien-3beta-ol + NADP+ = 4,4-dimethyl-5alpha-cholesta-8,14,24-trien-3beta-ol + NADPH + H+
   note: This enzyme acts on a range of steroids with a 14(15)-double bond.; natural substrates
   ids: KEGG R05639; MetaCyc RXN66-306; BRENDA BR29447
- DELTA24-sterol reductase (EC 1.3.1.72) [Homo sapiens DHCR24; Mus musculus Dhcr24; Arabidopsis thaliana DIM]: 4,4-dimethyl-5alpha-cholesta-8,24-dien-3beta-ol + NADPH = 4,4-dimethyl-5alpha-cholesta-8-en-3beta-ol + NADP+
   note: natural substrates
   ids: KEGG R07499; MetaCyc RXN-20119; BRENDA BS189403
- DELTA24-sterol reductase (EC 1.3.1.72) [Homo sapiens DHCR24; Mus musculus Dhcr24; Arabidopsis thaliana DIM]: 5alpha-cholest-7-en-3beta-ol + NADP+ = 5alpha-cholesta-7,24-dien-3beta-ol + NADPH + H+
   note: natural substrates
   ids: KEGG R05703; MetaCyc RXN66-321; BRENDA BR29448
- cholestenol DELTA-isomerase (EC 5.3.3.5) [Homo sapiens EBP; Mus musculus Ebp; Arabidopsis thaliana At1g20050]: 5alpha-Cholest-7-en-3beta-ol = 5alpha-cholest-8-en-3beta-ol
   note: natural substrates
   ids: KEGG R03353; MetaCyc RXN66-25; BRENDA BR3
- DELTA7-sterol 5(6)-desaturase (EC 1.14.19.20) [Homo sapiens SC5D; Mus musculus Sc5d; Saccharomyces cerevisiae S288C ERG3; Arabidopsis thaliana STE1, HDF7]: 5alpha-cholest-7-en-3beta-ol + 2 ferrocytochrome b5 + O2 + 2 H+ = cholesta-5,7-dien-3beta-ol + 2 ferricytochrome b5 + 2 H2O
   note: natural substrates
   ids: KEGG R07215; MetaCyc 1.14.21.6-RXN; SABIO-RK 14442; BRENDA BS258666,BS432737
- sterol 24-C-methyltransferase (EC 2.1.1.41) [Saccharomyces cerevisiae S288C ERG6; Arabidopsis thaliana SMT1]; cycloartenol 24-C-methyltransferase (EC 2.1.1.142); 24-methylenesterol C-methyltransferase (EC 2.1.1.143) [Arabidopsis thaliana SMT2, SMT3]: S-adenosyl-L-methionine + 24-methylenelophenol = S-adenosyl-L-homocysteine + (Z)-24-ethylidenelophenol
   note: natural substrates
   ids: KEGG R05776; MetaCyc 2.1.1.143-RXN; SABIO-RK 5368; BRENDA BR33800
- sterol 24-C-methyltransferase (EC 2.1.1.41) [Saccharomyces cerevisiae S288C ERG6; Arabidopsis thaliana SMT1]; cycloartenol 24-C-methyltransferase (EC 2.1.1.142); 24-methylenesterol C-methyltransferase (EC 2.1.1.143) [Arabidopsis thaliana SMT2, SMT3]: S-adenosyl-L-methionine + 5alpha-cholesta-8,24-dien-3beta-ol = S-adenosyl-L-homocysteine + 24-methylene-5alpha-cholest-8-en-3beta-ol
   note: natural substrates
   ids: KEGG R04427; MetaCyc RXN3O-178; SABIO-RK 4114; BRENDA BR43897
- cycloartenol 24-C-methyltransferase (EC 2.1.1.142); 24-methylenesterol C-methyltransferase (EC 2.1.1.143) [Arabidopsis thaliana SMT2, SMT3]; sterol 24-C-methyltransferase (EC 2.1.1.41) [Saccharomyces cerevisiae S288C ERG6; Arabidopsis thaliana SMT1]: S-adenosyl-L-methionine + cycloartenol = S-adenosyl-L-homocysteine + 24-methylenecycloartanol
   note: Requirement for |FRAME: S-ADENOSYLMETHIONINE| extrapolated from sequence homologies with yeast ERG6 |CITS: [10852933]|; natural substrates
   ids: KEGG R07481; MetaCyc RXN-4021; SABIO-RK 12309; BRENDA BS232405
- DELTA24(241)-sterol reductase (EC 1.3.1.71) [Saccharomyces cerevisiae S288C ERG4]; DELTA24-sterol reductase (EC 1.3.1.72) [Homo sapiens DHCR24; Mus musculus Dhcr24; Arabidopsis thaliana DIM]: ergosterol + NADP+ = ergosta-5,7,22,24(241)-tetraen-3beta-ol + NADPH + H+
   note: natural substrates
   ids: KEGG R05641; MetaCyc 1.3.1.71-RXN; BRENDA BR36833,BS370945
-  (EC SPONTANEOUS): Ergosterol + hn <=> Vitamin D2
   note: Ultraviolet light (UV)   non-enzymatic; natural substrates
   ids: KEGG R03677
- calcidiol 1-monooxygenase (EC 1.14.15.18) [Homo sapiens CYP27B1; Mus musculus Cyp27b1]: calcidiol + 2 reduced adrenodoxin + 2 H+ + O2 = calcitriol + 2 oxidized adrenodoxin + H2O
   note: natural substrates, generic
   ids: KEGG R03610; MetaCyc CALCIDIOL-1-MONOOXYGENASE-RXN; BRENDA BR40512
- cholestenol DELTA-isomerase (EC 5.3.3.5) [Homo sapiens EBP; Mus musculus Ebp; Arabidopsis thaliana At1g20050]: 5alpha-cholesta-8,24-dien-3beta-ol = 5alpha-cholesta-7,24-dien-3beta-ol
   note: natural substrates
   ids: KEGG R04804; MetaCyc RXN66-320; SABIO-RK 4455; BRENDA BS399747
- presqualene diphosphate synthase (EC 2.5.1.103); squalene synthase (EC 2.5.1.21) [Homo sapiens FDFT1; Mus musculus Fdft1; Saccharomyces cerevisiae S288C ERG9; Arabidopsis thaliana SQS1]; 4,4'-diapophytoene synthase (EC 2.5.1.96): 2 (2E,6E)-farnesyl diphosphate = diphosphate + presqualene diphosphate
   note: first step of two-step reaction (R06223, R00702+R02872)   first step of two-step reaction (R07652, R00702+R09793); This reaction is catalyzed by the presqualene diphosphate synthase (SSL-1) enzyme of the green alga |FRAME: TAX-869301|. However, it is also a partial reaction catalyzed by two different enzymes - |FRAME:RXN-13162 "EC 2.5.1.21, squalene synthase"| and |FRAME: RXN-12321 "EC 2.5.1.96, 4,4'-diapophytoene synthase"|. The product, |FRAME: CPD-465|, is only fromed by the presqualene diphosphate synthase of |FRAME: TAX-38881|. In the other two cases, it is never released from the enzyme and is directly converted to the final product, squalene and 4,4'-diapophytoene, respectively.; natural substrates
   ids: KEGG R00702; MetaCyc RXN-12263; SABIO-RK 1080; BRENDA BR49808
- DELTA24-sterol reductase (EC 1.3.1.72) [Homo sapiens DHCR24; Mus musculus Dhcr24; Arabidopsis thaliana DIM]: desmosterol + NADPH = cholesterol + NADP+
   note: natural substrates
   ids: KEGG R01457; MetaCyc RXN66-28; BRENDA BS189401
- no enzyme assigned: Desmosterol + Acceptor <=> 7-Dehydrodesmosterol + Reduced acceptor
   note: incomplate reaction; natural substrates, generic
   ids: KEGG R03724
- DELTA7-sterol 5(6)-desaturase (EC 1.14.19.20) [Homo sapiens SC5D; Mus musculus Sc5d; Saccharomyces cerevisiae S288C ERG3; Arabidopsis thaliana STE1, HDF7]: episterol + O2 + ferrocytochrome b5 = DELTA5,7-episterol + H2O + ferricytochrome b5
   note: natural substrates, protein
   ids: KEGG R07491; MetaCyc RXN3O-218; BRENDA BS428606
- 4alpha-methylsterol monooxygenase (EC 1.14.18.9) [Homo sapiens MSMO1; Mus musculus Msmo1; Arabidopsis thaliana SMO1-1, SMO1-2, SMO1-3, SMO2-1, SMO2-2]: 14-Demethyllanosterol + 6 Ferrocytochrome b5 + 3 Oxygen + 6 H+ <=> 4alpha-Methylzymosterol-4-carboxylate + 6 Ferricytochrome b5 + 4 H2O
   note: natural substrates, protein
   ids: KEGG R07509; MetaCyc RXN-13712
- DELTA7-sterol 5(6)-desaturase (EC 1.14.19.20) [Homo sapiens SC5D; Mus musculus Sc5d; Saccharomyces cerevisiae S288C ERG3; Arabidopsis thaliana STE1, HDF7]: Delta7-Avenasterol + 2 Ferrocytochrome b5 + Oxygen + 2 H+ <=> 5-Dehydroavenasterol + 2 Ferricytochrome b5 + 2 H2O
   note: natural substrates, protein
   ids: KEGG R07486; MetaCyc RXN-4209
- cholestenol DELTA-isomerase (EC 5.3.3.5) [Homo sapiens EBP; Mus musculus Ebp; Arabidopsis thaliana At1g20050]: 4alpha-methyl-5alpha-ergosta-8,24-dien-3beta-ol = 24-methylenelophenol
   note: natural substrates
   ids: KEGG R07484; MetaCyc RXN-4161; BRENDA BS418315
- 3beta-hydroxysteroid-4alpha-carboxylate 3-dehydrogenase (decarboxylating) (EC 1.1.1.170) [Homo sapiens NSDHL; Mus musculus Nsdhl; Saccharomyces cerevisiae S288C ERG26; Arabidopsis thaliana 3BETAHSD/D3]: 4alpha-carboxy-4beta-methyl-5alpha-cholesta-8,24-dien-3beta-ol + NADP+ = 3-dehydro-4-methylzymosterol + NADPH + CO2
   note: natural substrates
   ids: KEGG R07494; MetaCyc RXN66-313; BRENDA BS422640
- 3beta-hydroxysteroid 3-dehydrogenase (EC 1.1.1.270) [Homo sapiens HSD3B1, AKR1C1, HSD17B7, DHRS11; Mus musculus Hsd3b1, Hsd3b4, Hsd3b5, Hsd17b7, Dhrs11; Saccharomyces cerevisiae S288C ERG27]: 4alpha-methylzymosterol + NADP+ = 3-dehydro-4-methylzymosterol + NADPH + H+
   note: natural substrates
   ids: KEGG R07495; MetaCyc RXN66-314; BRENDA BS422645
- squalene monooxygenase (EC 1.14.14.17) [Homo sapiens SQLE; Mus musculus Sqle; Saccharomyces cerevisiae S288C ERG1; Arabidopsis thaliana SQE5, SQE6, SQE4, SQE1, SQE2, SQE3]: squalene + [reduced NADPH-hemoprotein reductase] + O2 = (3S)-2,3-epoxy-2,3-dihydrosqualene + [oxidized NADPH-hemoprotein reductase] + H2O
   note: natural substrates, generic, protein
   ids: KEGG R02874; BRENDA BR40381
- vitamin D 25-hydroxylase (EC 1.14.14.24) [Homo sapiens CYP2R1; Mus musculus Cyp2r1]: calciol + O2 + [reduced NADPH-hemoprotein reductase] = calcidiol + [oxidized NADPH-hemoprotein reductase] + H2O
   note: natural substrates, generic, protein
   ids: KEGG R03611; BRENDA BR50107
- sterol 14alpha-demethylase (EC 1.14.14.154) [Homo sapiens CYP51A1; Mus musculus Cyp51a1; Saccharomyces cerevisiae S288C ERG11; Arabidopsis thaliana CYP51G1]: obtusifoliol + [reduced NADPH-hemoprotein reductase] + O2 = 4alpha-methyl-5alpha-ergosta-8,14,24(28)-trien-3beta-ol + formate + [oxidized NADPH-hemoprotein reductase] + H2O
   note: natural substrates, generic, protein
   ids: KEGG R05731; BRENDA BS186733
- sterol 14alpha-demethylase (EC 1.14.14.154) [Homo sapiens CYP51A1; Mus musculus Cyp51a1; Saccharomyces cerevisiae S288C ERG11; Arabidopsis thaliana CYP51G1]: lanosterol + [reduced NADPH-hemoprotein reductase] + O2 = 4,4-dimethyl-5alpha-cholesta-8,14,24-trien-3beta-ol + formate + [oxidized NADPH-hemoprotein reductase] + H2O
   note: natural substrates, generic, protein
   ids: KEGG R05640; BRENDA BS186735
- sterol 22-desaturase (EC 1.14.19.41) [Saccharomyces cerevisiae S288C ERG5; Arabidopsis thaliana CYP710A1, CYP710A2, CYP710A3, CYP710A4]: ergosta-5,7,24(28)-trien-3beta-ol + NADPH + H+ + O2 = ergosta-5,7,22,24(28)-tetraen-3beta-ol + NADP+ + 2 H2O
   note: natural substrates
   ids: KEGG R07506; BRENDA BR51505,BS432793
- DELTA24-sterol reductase (EC 1.3.1.72) [Homo sapiens DHCR24; Mus musculus Dhcr24; Arabidopsis thaliana DIM]: zymosterol + NADPH = 5alpha-cholesta-8-en-3beta-ol + NADP+
   note: natural substrates
   ids: KEGG R07498; BRENDA BS189400
- DELTA24-sterol reductase (EC 1.3.1.72) [Homo sapiens DHCR24; Mus musculus Dhcr24; Arabidopsis thaliana DIM]: cholesta-5,7,24-trien-3beta-ol + NADPH + H+ = cholesta-5,7-dien-3beta-ol + NADP+
   note: natural substrates
   ids: KEGG R07507; BRENDA BS189404
- sterol O-acyltransferase (EC 2.3.1.26) [Homo sapiens SOAT1, SOAT2; Mus musculus Soat1, Soat2]: acyl-CoA + cholesterol = CoA + cholesterol ester
   note: natural substrates
   ids: KEGG R01461; BRENDA BS320749
- sterol 22-desaturase (EC 1.14.19.41) [Saccharomyces cerevisiae S288C ERG5; Arabidopsis thaliana CYP710A1, CYP710A2, CYP710A3, CYP710A4]: beta-Sitosterol + NADPH + H+ + Oxygen <=> Stigmasterol + NADP+ + 2 H2O
   note: natural substrates
   ids: KEGG R07489; BRENDA BS432714
- no enzyme assigned; cholestenol DELTA-isomerase (EC 5.3.3.5) [Homo sapiens EBP; Mus musculus Ebp; Arabidopsis thaliana At1g20050]: Fecosterol <=> Episterol
   note: natural substrates
   ids: KEGG R07497; MetaCyc RXN3O-203
- diacylglycerol-sterol O-acyltransferase (EC 2.3.1.73): 1,2-Diacyl-sn-glycerol + Cholesterol <=> 1-Acylglycerol + Cholesterol ester
   note: natural substrates, generic
   ids: KEGG R02692
-  (EC SPONTANEOUS): 7-Dehydrocholesterol + hn <=> Vitamin D3
   note: Ultraviolet light (UV)   non-enzymatic; natural substrates
   ids: KEGG R03311
- 7-dehydrocholesterol reductase (EC 1.3.1.21) [Homo sapiens DHCR7; Mus musculus Dhcr7; Arabidopsis thaliana DWF5]: 5-Dehydroepisterol <=> 24-Methylenecholesterol
   note: natural substrates
   ids: KEGG R07492
- no enzyme assigned; presqualene diphosphate synthase (EC 2.5.1.103); squalene synthase (EC 2.5.1.21) [Homo sapiens FDFT1; Mus musculus Fdft1; Saccharomyces cerevisiae S288C ERG9; Arabidopsis thaliana SQS1]; Botryococcus squalene synthase (EC 1.3.1.96); botryococcene synthase (EC 1.3.1.97): presqualene diphosphate + NADPH + H+ = squalene + diphosphate + NADP+
   note: second step of two-step reaction (R06223, R00702+R02872)   following after R00702; This reaction is part of the overall reaction (see |FRAME:RXN-13162| catalyzed by squalene synthase which occurs in two steps:  1) |FRAME:RXN-12263|  2) presqualene diphosphate + NADPH = squalene + diphosphate + NADP (this reaction); natural substrates
   ids: KEGG R02872; MetaCyc RXN-13724,RXN66-281; BRENDA BR48481
- 7-dehydrocholesterol reductase (EC 1.3.1.21) [Homo sapiens DHCR7; Mus musculus Dhcr7; Arabidopsis thaliana DWF5]: cholesterol + NADP+ = cholesta-5,7-dien-3beta-ol + NADPH + H+
   note: natural substrates
   ids: KEGG R01456; MetaCyc RXN66-323; SABIO-RK 1634; BRENDA BR33764
- 7-dehydrocholesterol reductase (EC 1.3.1.21) [Homo sapiens DHCR7; Mus musculus Dhcr7; Arabidopsis thaliana DWF5]: Cholesterol + NAD+ <=> 7-Dehydrocholesterol + NADH + H+
   note: natural substrates
   ids: KEGG R01451
- no enzyme assigned: 7-Dehydrodesmosterol + Reduced acceptor <=> 5alpha-Cholesta-7,24-dien-3beta-ol + Acceptor
   note: incomplete reaction; natural substrates, generic
   ids: KEGG R04667
- 7-dehydrocholesterol reductase (EC 1.3.1.21) [Homo sapiens DHCR7; Mus musculus Dhcr7; Arabidopsis thaliana DWF5]: 5-Dehydroavenasterol <=> Isofucosterol
   note: natural substrates
   ids: KEGG R07487
- squalene-hopene cyclase (EC 5.4.99.17); Lanosterol synthase (EC 5.4.99.7) [Homo sapiens LSS; Mus musculus Lss; Saccharomyces cerevisiae S288C ERG7; Arabidopsis thaliana LAS1]: (3S)-2,3-epoxy-2,3-dihydrosqualene = lanosterol
   note: natural substrates
   ids: KEGG R03199; MetaCyc LANOSTEROL-SYNTHASE-RXN; SABIO-RK 3027; BRENDA BR254
- cycloartenol synthase (EC 5.4.99.8) [Arabidopsis thaliana CAS1]: (3S)-2,3-epoxy-2,3-dihydrosqualene = cycloartenol
   note: natural substrates
   ids: KEGG R03200; MetaCyc CYCLOARTENOL-SYNTHASE-RXN; BRENDA BR255
- DELTA14-sterol reductase (EC 1.3.1.70) [Homo sapiens TM7SF2, LBR; Mus musculus Tm7sf2, Lbr; Saccharomyces cerevisiae S288C ERG24; Arabidopsis thaliana FK]: 4alpha-methyl-5alpha-ergosta-8,14,24(28)-trien-3beta-ol + NADPH + H+ = 4alpha-methylfecosterol + NADP+
   note: natural substrates
   ids: KEGG R07483; MetaCyc RXN-4144; BRENDA BS370809
- sterol esterase (EC 3.1.1.13) [Homo sapiens CEL, CES1, LDAH, LIPA, LIPN; Mus musculus Cel, Ces1, Ldah, Lipa, Lipn; Saccharomyces cerevisiae S288C TGL1, YEH1, YEH2]: cholesterol ester + H2O = cholesterol + fatty acid
   note: natural substrates
   ids: KEGG R01462; BRENDA BS363944
-  (EC 1.3.1); DELTA24-sterol reductase (EC 1.3.1.72) [Homo sapiens DHCR24; Mus musculus Dhcr24; Arabidopsis thaliana DIM];  (EC 1.3.1.M20): 24-methylenecholesterol + NADPH + H+ = campesterol + NADP+
   note: natural substrates
   ids: KEGG R07493; MetaCyc RXN-20131; BRENDA BS442167
-  (EC 1.3.1); DELTA14-sterol reductase (EC 1.3.1.70) [Homo sapiens TM7SF2, LBR; Mus musculus Tm7sf2, Lbr; Saccharomyces cerevisiae S288C ERG24; Arabidopsis thaliana FK]; DELTA24-sterol reductase (EC 1.3.1.72) [Homo sapiens DHCR24; Mus musculus Dhcr24; Arabidopsis thaliana DIM];  (EC 1.3.1.M20): isofucosterol + NADPH = sitosterol + NADP+
   note: natural substrates
   ids: KEGG R07488; MetaCyc RXN-20132; BRENDA BS370997
- DELTA24-sterol reductase (EC 1.3.1.72) [Homo sapiens DHCR24; Mus musculus Dhcr24; Arabidopsis thaliana DIM]: lanosterol + NADPH = 4,4,14alpha-trimethyl-5alpha-cholesta-8-en-3beta-ol + NADP+
   note: natural substrates
   ids: KEGG R03689; MetaCyc RXN66-10; BRENDA BS189402
Gene names in square brackets are Swiss-Prot proteins with that EC number.